DQ915964 | Aran_00010 | 1541 | 711 | - | putative DNA-binding protein | | | 5.1 general function |
DQ915964 | Aran_00020 | 2680 | 2069 | - | hypothetical protein | | | 5.4 hypothetical protein |
DQ915964 | Aran_00030 | 3617 | 5569 | + | putative oxidoreductase | | | 5.1 general function |
DQ915964 | Aran_00040 | 8852 | 6024 | - | putative AfsR family transcriptional regulator | | SARP family | 4.1 transcriptional regulator |
DQ915964 | Aran_00050 | 11256 | 9913 | - | putative cytochrome P450 | | | 3.3 modification reduction |
DQ915964 | Aran_00060 | 12216 | 11272 | - | putative cyclase/dehydratase | | 1st ring | 3.4 other modification |
DQ915964 | Aran_00070 | 13039 | 12254 | - | putative polyketide C-9 ketoreductase | | | 3.3 modification reduction |
DQ915964 | Aran_00080 | 13224 | 13679 | + | hypothetical protein | | | 5.4 hypothetical protein |
DQ915964 | Aran_00090 | 14120 | 13854 | - | polyketide synthase acyl carrier protein subunit | | type II PKS | 1.1 PKS |
DQ915964 | Aran_00100 | 15370 | 14144 | - | polyketide synthase chain length factor subunit | | type II PKS | 1.1 PKS |
DQ915964 | Aran_00110 | 16638 | 15367 | - | polyketide synthase beta-ketoacyl synthase subunit | | type II PKS | 1.1 PKS |
DQ915964 | Aran_00120 | 17617 | 16844 | - | putative cyclase | | 2nd and 3rd ring | 3.4 other modification |
DQ915964 | Aran_00130 | 18199 | 18807 | + | putative two-component system response regulator | | | 4.1 transcriptional regulator |
DQ915964 | Aran_00140 | 19957 | 18737 | - | putative two-component system histidine kinase | | | 5.1 general function |
DQ915964 | Aran_00150 | 20708 | 21517 | + | putative transcriptional regulator | | SARP family | 4.1 transcriptional regulator |
DQ915964 | Aran_00160 | 21987 | 21568 | - | putative C-12 oxygenase | | anthraquinone | 3.3 modification reduction |
DQ915964 | Aran_00170 | 22646 | 21990 | - | hypothetical protein | | | 5.4 hypothetical protein |
DQ915964 | Aran_00180 | 25870 | 22835 | - | SNF2 family protein | | | 5.2 function unknown |
DQ915964 | Aran_00190 | 27349 | 26090 | - | putative O-methyltransferase | | | 3.2 modification methylation |
DQ915964 | Aran_00200 | 27737 | 29260 | + | putative drug resistance transporter | | | 4.3 transport |
DQ915964 | Aran_00210 | 29585 | 30868 | + | glycosyltransferase | | | 2.3 modification addition of sugar moiety |
DQ915964 | Aran_00220 | 32867 | 31341 | - | putative FAD-dependent oxidoreductase | | | 3.3 modification reduction |
DQ915964 | Aran_00230 | 33305 | 34192 | + | putative C-7 ketoreductase | | | 3.3 modification reduction |
DQ915964 | Aran_00240 | 34559 | 35758 | + | putative O-methyltransferase | | | 3.2 modification methylation | biosynthetic gene cluster (DoBISCUIT) (part 2 of 2)

Organism: Streptomyces echinatus; strain Tü303

- Aran_00140 (Aran_00140, DQ915964 19957-18737, -): putative two-component system histidine kinase. 5.1 general function
  note: orf14
  PMID 17357167: Cloning and heterologous expression of the aranciamycin biosynthetic gene cluster revealed a new flexible glycosyltransferase. (Chembiochem. , 2007) Curator's comment: aranciamycin生合成gene cluster(ara-cluster)のクローニングとシークエンス報告。 ORF14(406aa): kinase 配列解析。 ORF14はシグナル伝達histidine kinaseをコードするかもしれない。 Related Reference ACC O34757 PmId PMID 15090506: The membrane fluidity sensor DesK of Bacillus subtilis controls the signal decay of its cognate response regulator. (J Bacteriol. , 2004) Curator's comment: Blast 137th, id31%, 2e-18, N末alignment悪い(TMSsあり) B.subtilis_desK Sensor histidine kinase desK(EC 2.7.13.3) DesKのC末がautokinaseで、DesRにリン酸パスを行なっていることを示している。 また、DesKのN末にある膜貫通領域がsenseに必須であるとも言っている。 Family/Domain FD IPR011712 Curator's comment: [IPR011712] Signal transduction histidine kinase, subgroup 3, dimerisation and phosphoacceptor domain (Domain) function; two-component sensor activity, protein dimerization activity
- Aran_00150 (Aran_00150, DQ915964 20708-21517, +): putative transcriptional regulator. SARP family; 4.1 transcriptional regulator
  note: orf15
  PMID 17357167: Cloning and heterologous expression of the aranciamycin biosynthetic gene cluster revealed a new flexible glycosyltransferase. (Chembiochem. , 2007) Curator's comment: aranciamycin生合成gene cluster(ara-cluster)のクローニングとシークエンス報告。 ORF15(269aa): regulator 配列解析。 ORF15はpathway-specific transcription activatorをコードするかもしれない。 Related Reference ACC P25047 NITE Adria_00210 PmId PMID 1729206: Regulation of secondary metabolism in Streptomyces spp. and overproduction of daunorubicin in Streptomyces peucetius. (J Bacteriol. , 1992) PMID 7868593: Functional characterization and transcriptional analysis of the dnrR1 locus, which controls daunorubicin biosynthesis in Streptomyces peucetius. (J Bacteriol. , 1995) PMID 8971703: Purification and characterization of the DNA-binding protein DnrI, a transcriptional factor of daunorubicin biosynthesis in Streptomyces peucetius. (Mol Microbiol. , 1996) PMID 16545946: Feedback regulation of doxorubicin biosynthesis in Streptomyces peucetius. (Res Microbiol. , 2006) PMID 20529134: Modulation of dnrN expression by intracellular levels of DnrO and daunorubicin in Streptomyces peucetius. (FEMS Microbiol Lett. , 2010) PMID 20158521: Daunorubicin efflux in Streptomyces peucetius modulates biosynthesis by feedback regulation. (FEMS Microbiol Lett. , 2010) Curator's comment: Blast 7th, id51%, 5e-60 Streptomyces peucetius_dnrI Regulatory protein dnrI -- [PMID: 1729206](1992) ATCC 29050 strainでdnrI を不活化したら、RHO産生とdaunorubicin (DNR)産生ができなくなり、DNRへの抵抗性が
- Aran_00160 (Aran_00160, DQ915964 21987-21568, -): putative C-12 oxygenase. anthraquinone; 3.3 modification reduction
  PMID 17357167: Cloning and heterologous expression of the aranciamycin biosynthetic gene cluster revealed a new flexible glycosyltransferase. (Chembiochem. , 2007) Curator's comment: UniProt entryなし。 --- aranciamycin生合成gene cluster(ara-cluster)のクローニングとシークエンス報告。 ORF16(139aa): oxidoreductase 配列解析から、ORF16はaranciamycinoneのC-12に酸素を導入するanthrone-type oxygenaseをコードするかもしれないと提唱されている。 Related Reference ACC O54259 NITE Nogl_00350 PmId PMID 19255477: Expression, purification and crystallization of the cofactor-independent monooxygenase SnoaB from the nogalamycin biosynthetic pathway. (Acta Crystallogr Sect F Struct Biol Cryst Commun. , 2009) PMID 20052967: Crystal structure of the cofactor-independent monooxygenase SnoaB from Streptomyces nogalater: implications for the reaction mechanism. (Biochemistry. , 2010) Curator's comment: Blast 1st, 58%, 3e-22 Streptomyces nogalater_snoaB SnoaB [DoBISCUIT]12-deoxynogalonic acid C-12 oxygenase -- [PMID: 19255477](2009) SnoaBは、 12-deoxy-nogalonic acid → nogalonic acid へのposition12でのoxygenationを触媒する12-deoxy-nogalonic acid oxygenaseである。 prosthetic group, cofactor or metal ionの助けなしにoxygenation反応を実行するsmall cofactor-free oxygenasesのfamilyに属する。 methinonine→selenomethionine置換したmutantでoxygenase activityを測定して、wildと比較している。 -- [PMID: 20052967](2010) abstract vitroでの(18)O2実験で、基質に取り込まれた酸素原子が酸素分子に由来することを確認。 結晶構造解析、site-directed mutagenesis実験により酵素反応に重要な残基を同定し、反応メカニズムを提唱。 ACC Q8VWB4 PmId PMID 12399480: Expression, purification, and characterization of AknX anthron
- Aran_00170 (Aran_00170, DQ915964 22646-21990, -): hypothetical protein. 5.4 hypothetical protein
  note: orf17
  PMID 17357167: Cloning and heterologous expression of the aranciamycin biosynthetic gene cluster revealed a new flexible glycosyltransferase. (Chembiochem. , 2007) Curator's comment: aranciamycin生合成gene cluster(ara-cluster)のクローニングとシークエンス報告。 ORF17(218aa): unknown 配列解析。詳細記載なし。 closest homologues = Glr2267 from Gloeobacter violaceus
- Aran_00180 (Aran_00180, DQ915964 25870-22835, -): SNF2 family protein. 5.2 function unknown
  note: orf18
  PMID 17357167: Cloning and heterologous expression of the aranciamycin biosynthetic gene cluster revealed a new flexible glycosyltransferase. (Chembiochem. , 2007) Curator's comment: aranciamycin生合成gene cluster(ara-cluster)のクローニングとシークエンス報告。 ORF18(1011aa): helicase 配列解析。詳細記載なし。 closest homologue = helicase from Mycobacterium bovis Family/Domain FD IPR022138, IPR000330, IPR001650 Curator's comment: [IPR022138] Helicase SWF/SNF-related (Family) [IPR000330] SNF2-related (Domain) [IPR001650] DNA/RNA helicase, C-terminal (Domain)
- Aran_00190 (Aran_00190, DQ915964 27349-26090, -): putative O-methyltransferase. 3.2 modification methylation; EC 2.1.1.-
  note: orf19
  PMID 17357167: Cloning and heterologous expression of the aranciamycin biosynthetic gene cluster revealed a new flexible glycosyltransferase. (Chembiochem. , 2007) Curator's comment: aranciamycin生合成gene cluster(ara-cluster)のクローニングとシークエンス報告。 >Table 1 ORF19(419aa): transporter と書いてあるが、本文ではORF20として説明されていることにこのentryは当てはまる。 (UniProt entryでのproduct nameもO-methyltransferaseである。) ORF20との書き間違いのようだが、419aaは合っている。 ORF20はara clusterに含まれる2つのmethyltransferasesのうちのひとつで、aglyconのC-8-OHへのmethyl基転移を触媒すると想定されている(配列解析)。 Related Reference ACC Q9AJU2 NITE Ello_00170 PmId PMID 11376004: Deoxysugar methylation during biosynthesis of the antitumor polyketide elloramycin by Streptomyces olivaceus. Characterization of three methyltransferase genes. (J Biol Chem. , 2001) Curator's comment: Blast 16th, id45%, 1e-60 Streptomyces olivaceus_elmMI O-methyltransferase I (Rhamnose C2'-methyltransferase) elmMI, elmMII, and elmMIII をそれぞれ発現した株でのmethylation活性を確認。 rhamnoseはaglyconへ付着されてから3か所でメチル化される。 ElmMI はaglyconeに付着した後の糖の2'-positionでOH基のメチル化をする。
- Aran_00200 (Aran_00200, DQ915964 27737-29260, +): putative drug resistance transporter. 4.3 transport
  note: orf20
  PMID 17357167: Cloning and heterologous expression of the aranciamycin biosynthetic gene cluster revealed a new flexible glycosyltransferase. (Chembiochem. , 2007) Curator's comment: aranciamycin生合成gene cluster(ara-cluster)のクローニングとシークエンス報告。 >Table 1 ORF20(507aa): MT と書いてあるが、ORF19: Transporterとの書き間違いのようだ。507aaは合っている。 (UniProt entryでのproduct nameもTransmembrane efflux proteinである。) transporterのORFについては詳細記載なし、配列解析のみ。 Related Reference ACC Q9WVV3 PmId PMID 10198016: Mitomycin resistance in Streptomyces lavendulae includes a novel drug-binding-protein-dependent export system. (J Bacteriol. , 1999) Curator's comment: Blast 102nd, id39%, 2e-66 Streptomyces lavendulae_mct Mct(Putative mitomycin C translocase) mct insertion不活化mutantではmitomycin Cの感受性がかなり強くなる。 E.coliでmctを発現するとmitomycin C抵抗性が5倍に増え、細胞内の薬剤蓄積が減る。 mctとmrdを一緒にE.coliで発現すると、抵抗性は150倍になる。 ACC P42670 PmId PMID 7916693: The pur8 gene from the pur cluster of Streptomyces alboniger encodes a highly hydrophobic polypeptide which confers resistance to puromycin. (Eur J Biochem. , 1993) Curator's comment: Blast 178th, id38%, 1e-60 Streptomyces alboniger_pur8 Puromycin resistance protein pur8 puromycin合成clusterからpuromycin-resistance gene_pur8を分離し、Streptomyces lividansで発現させ、抗生物質抵抗性を検討。puromycinに高く特異的。 active puromycin effluxに加え、生合成経路の最終中間物であるN-acetylpuromycin分泌への関連があるかもしれない。 TMSs予測は14。上流ORFは逆向きで、抵抗性に関与しない。
- Aran_00210 (Aran_00210, DQ915964 29585-30868, +): glycosyltransferase. 2.3 modification addition of sugar moiety
  note: glycosyltransferase; orf21
  PMID 17357167: Cloning and heterologous expression of the aranciamycin biosynthetic gene cluster revealed a new flexible glycosyltransferase. (Chembiochem. , 2007) PMID 16713002: Cloning, purification and characterization of a functional anthracycline glycosyltransferase. (J Biotechnol. , 2006) Curator's comment: [PMID: 17357167](2007) aranciamycin生合成gene cluster(ara-cluster)のクローニングとシークエンス報告。 ORF21(427aa): GT(AraGT) nucleotide-activated deoxysugarsを産生可能なStreptomyces fradiae A0, Streptomyces diastatochromogenes Tu6028でara clusterを発現。 その結果、C-8でmethoxy基を欠いているが、C-7で2-O-methyl-L-rhamnose, L-rhodinose, L-axenose, D-amicetoseをそれぞれ含む新しい化合物aranciamycin A, B, C, Dが検出された。 araGTを不活化したときはglycosylateされたaranciamycin派生体を産生しなかった。 よって、AraGTは上記の糖残基すべての転移を担うことが示され、その基質特異性がゆるいことがわかる。 MaTu and MCF7 cells増殖に対して、L-rhodinose、D-amicetoseを含むaranciamycin B, Dは最高の抑制活性を示した。 --- [PMID: 16713002](2006) abstract 上記論文と同じ著者含む。[PMID: 17357167]で引用されている。 AknT and StfGと対照的に、AraGTは活性化のためのpartnerタンパクを必要としない。
- Aran_00220 (Aran_00220, DQ915964 32867-31341, -): putative FAD-dependent oxidoreductase. 3.3 modification reduction
  note: orf22
  PMID 17357167: Cloning and heterologous expression of the aranciamycin biosynthetic gene cluster revealed a new flexible glycosyltransferase. (Chembiochem. , 2007) Curator's comment: aranciamycin生合成gene cluster(ara-cluster)のクローニングとシークエンス報告。 ORF22(508aa): oxidoreductase 配列解析から、ORF22はFAD-dependentな、ORF5はCYP450-dependentな oxygenaseをコードし、aranciamycinのC-8とC-10へ酸素を導入することを担うと期待される。 --- Scheme 1 のC-10にはケト基がないが、間違いと思われる。 Related Reference ACC Q0PCD7 NITE Acla_00150 PmId PMID 17242508: Structure determination by multiwavelength anomalous diffraction of aclacinomycin oxidoreductase: indications of multidomain pseudomerohedral twinning. (Acta Crystallogr D Biol Crystallogr. , 2007) PMID 17395717: Aclacinomycin oxidoreductase (AknOx) from the biosynthetic pathway of the antibiotic aclacinomycin is an unusual flavoenzyme with a dual active site. (Proc Natl Acad Sci U S A. , 2007) Curator's comment: Blast 7th, id55%, 1e-140 Streptomyces galilaeus_aknOx Aclacinomycin oxidoreductase [PMID: 17242508](2007) abstract [PMID: 17395717](2007) Aclacinomycin oxidoreductase (AknOx)は、Aclacinomycinグループのpolyketide抗生物質における最後の2steps、末端糖部分rhodinose→L-aculoseへの酸化を触媒する。 3つめの糖が rhodinose (Aclacinomycin N) ↓1st: C-4 hydroxy基からプロトン除去[Tyr-450] cinerulose A (Aclacinomycin A) ↓2nd: cineruloseのC3からプロトン除去[Tyr-378] L-aculose (Aclacinomycin Y) AknOxの異なる2つの反応が同じactive siteで触媒される。 この反応はFADの還元を伴う。 ACC Q9ALN1 NITE Spino_00120 PmId PMID 17985910: The biosynthesis of spinosyn in Saccharopolyspora spinosa: synthesis of the cr
- Aran_00230 (Aran_00230, DQ915964 33305-34192, +): putative C-7 ketoreductase. 3.3 modification reduction
  note: orf23
  PMID 17357167: Cloning and heterologous expression of the aranciamycin biosynthetic gene cluster revealed a new flexible glycosyltransferase. (Chembiochem. , 2007) Curator's comment: aranciamycin生合成gene cluster(ara-cluster)のクローニングとシークエンス報告。 ORF23(295aa): oxidoreductase 詳細記載なし。 Related Reference ACC Q9RN66 NITE Nogl_00130 PmId PMID 11683270: The entire nogalamycin biosynthetic gene cluster of Streptomyces nogalater: characterization of a 20-kb DNA region and generation of hybrid structures. (Mol Genet Genomics. , 2001) Curator's comment: Blast 3rd, id60%, 3e-74 Streptomyces nogalater_snoaF C-7 ketoreductase S. nogalater genomic DNA fragmentの配列解析と、異種性発現による産物解析。 nogalamycin生合成に関する20ORFsが明らかになった。 snoaF: C7-ketoreductase aklaviketoneを蓄積するS.galilaeus H036 mutantは、snoaFをpromoter下においたplasmid pSYE57によって異種性に相補される。 SnoaFによるaklaviketone→aklavinoneへの変換は、aglyconへsugar moietyが付着できるようにし、aklavinone glycosidesを蓄積するようになる。 nogalamycin生合成経路での割り当ては、 nogalaviketone → nogalamycinone へのC-7還元が提唱されている。 nogalaviketoneとaklaviketoneの違いはstarter(acetate or propionate)のみ。 ACC Q53882 NITE Dauno_00060 PmId PMID 8655529: Cloning, sequencing, and analysis of aklaviketone reductase from Streptomyces sp. strain C5. (J Bacteriol. , 1996) Curator's comment: Blast 8th, id61%, 6e-69 Streptomyces sp. (strain C5)_dauE Aklaviketone reductase recombinant DauE を含んだStreptomyces lividans TK24 の抽出液は、 aklaviketone → aklavinone maggiemycin → epsilon-rhodomycinone(RHO) 7-oxodaunomycinone → daunomycinone へのNADPH-specificな変換を触媒した。
- Aran_00240 (Aran_00240, DQ915964 34559-35758, +): putative O-methyltransferase. 3.2 modification methylation

PKS Type: TypeII
Starter Unit: acetyl-CoA
Chain Length: 10
Sugar Unit: 2-O-methyl-L-rhamnose
Classification: Anthracycline
Activity: Antibacterial, Collagenase inhibitor
Composition: C27H28O12, Aranciamycin

References
Cloning, purification and characterization of a functional anthracycline glycosyltransferase. Sianidis G, Wohlert SE, Pozidis C, Karamanou S, Luzhetskyy A, Vente A, Economou A. J Biotechnol. 125 (2006) 425-33, PMID 16713002
Cloning and heterologous expression of the aranciamycin biosynthetic gene cluster revealed a new flexible glycosyltransferase. Luzhetskyy A, Mayer A, Hoffmann J, Pelzer S, Holzenkamper M, Schmitt B, Wohlert SE, Vente A, Bechthold A. Chembiochem. 8 (2007) 599-602, PMID 17357167